Pathway figure: Ferroptosis
Paper: Protective Effect of Chinese Herbal Medicine on Cerebral Ischemia-Reperfusion Injury by Regulating Ferroptosis. Shengping Luo, et al. Drug Des Devel Ther. 2026;20(NA). PMC13007381, F1
Automatic matches of the figure's words to Homo sapiens gene names (unchecked): ACSL4, STEAP3, GPX4, LPCAT3, NCOA4

Caption: Mechanism of ferroptosis. Excessive iron uptake mediated by TfR1, coupled with impaired FPN1 function, collectively leads to an elevation of LIP.21,22 Upregulated NCOA4 expression induces ferritinophagy, further releasing Fe2⁺ and exacerbating LIP accumulation.23 Fe2⁺ within the LIP drives the Fenton reaction, generating abundant ROS that attack PL-OOH, triggering lipid peroxidation and ultimately inducing ferroptosis.27 Moreover, an imbalance in the antioxidant defense system is another critical driver of ferroptosis. Dysfunction of the System Xc−/GPX4 axis blocks Cys2 uptake, suppresses GSH synthesis, and consequently deprives GPX4 of its essential electron donor required for reducing lipid hydroperoxides. As a result, GPX4 cannot reduce PUFA-PL-OOH, thereby promoting ferroptosis.36 Other antioxidant pathways also participate in the regulation of ferroptosis. FSP1 blocks lipid peroxidation by reducing CoQ10 to CoQH2; as the rate-limiting enzyme in BH4 synthesis, GCH1 produces BH4, which scavenges lipid radicals and suppresses ferroptosis.39,40
